Text mining of the figure suggests these Homo sapiens genes: CBFB, RUNX2, RUNX1, RUNX3
Text mining of the figure suggests these Mus musculus genes: Cbfb, Runx2, Runx1, Runx3

Caption: Modified chlorambucil (Chb‐M') as a safe lead compound of novel anticancer drug therapy. Chb‐M' targets the consensus Runt (Runt domain)‐related transcription factor (RUNX)‐binding sequences on the genome DNA and achieves “cluster regulation of RUNX,” which offers efficient antitumor activity through potentiating the pro‐apoptotic p53‐mediated cell death pathway. CBFβ, core‐binding factor β. Modified from Morita K, Suzuki K, Maeda S, et al. Genetic regulation of the RUNX transcription factor family has antitumor effects. J Clin Invest. 2017;127:2815–2828, by permission of American Society for Clinical Investigation.This image is not covered by the terms of the Creative Commons license of this publication. For permission to reuse, please contact the rights holder
Paper: Genetic compensation of RUNX family transcription factors in leukemia. Yasuhiko Kamikubo. Cancer Sci. 2018 Aug;109(8):2358-2363. PMC6113440, F3
Pathway figure: Modified chlorambucil (Chb‐M') as a safe lead compound of novel anticancer drug therapy
